Organism: Homo sapiens
Source: CollecTRI
Content: signed transcription factor to target gene interactions collected from curated and text-mined resources

Activated targets (1):
- PAX2 (paired box 2): GEREDB; PMID 16790474

Repressed targets (1):
- SOX9 (SRY-box transcription factor 9): ExTRI, NTNU curated; PMID 24167250

Targets with no sign in the literature, counted as activated by default (2):
- PRKN (parkin RBR E3 ubiquitin protein ligase): ExTRI; PMID 12205091
- MDM2 (MDM2 proto-oncogene): ExTRI; PMID 14990790

Transcription factor: OSR1 (odd-skipped related transcription factor 1)
